ST6GALNAC4: pathway-derived functional interactions
Reactome functional interaction network. Organism: Homo sapiens.

ST6GALNAC4 acts on [catalysis] MUC1, MUC12, MUC13, MUC15, MUC16, MUC17, MUC19, MUC2, MUC20, MUC21, MUC3A, MUC3B, MUC4, MUC5AC, MUC5B, MUC6, MUC7, MUCL1.